Complex: PELI1-SMAD6 complex
Species: Homo sapiens
Database: CORUM
Description: Smaducin-6 interacted with Pellino-1, located in the inner membrane, thereby disruptingthe formation of IRAK1-, RIP1-, IKKe-mediated TLR4 signaling complexes. (PMID:25766838).
Functions: regulation of Toll signaling pathway
Purification: coimmunoprecipitation
Reference: PMID 25766838

Subunits (2):
- PELI1 (pellino E3 ubiquitin protein ligase 1): E3 ubiquitin-protein ligase pellino homolog 1
- SMAD6 (SMAD family member 6): Mothers against decapentaplegic homolog 6
